Estriol
Chrysemys picta, Comparative Toxicogenomics Database, MeSH D004964

Interactions in context:
- Estriol inhibits the reaction [[6-fluorotestosterone co-treated with Norgestrel] binds to and results in increased activity of AR protein] (PMID 33049310)
- Estriol binds to and results in increased activity of ESR1 protein (PMID 33049310)
